CRABP2 and FABP5 opposite pathways upon RA binding
The Role of Intracellular Lipid-Binding Proteins in Digestive System Neoplasms. Christos Kakouratos, et al. Curr Oncol. 2025 Oct;32(10). PMC12563408, F3

CRABP2 and FABP5 opposite pathways upon RA binding. RA is transported to the nucleus by CRABP2 and binds to retinoic acid receptor α (RARα), forming heterodimers. This classical RA pathway leads to gene expression that inhibits cell growth. Alternatively, RA can be transported by FABP5 to non-classical receptors, such as PPARβ/δ, activating non-genomic pathways that promote cell proliferation and inhibit apoptosis. Created in BioRender. Kakouratos, C. (2025) https://BioRender.com/qxxrpl6. Adapted from Gupta et al. [63]

Text mining of the figure suggests these Homo sapiens genes: CRABP2, RARB, FABP5, PDK1
